Regulated operon: yfkO
Organism: Bacillus subtilis 168
Source: DBTBS 4.1

Genes
Genes Synonyms Direction Genome position Function COG ID
yfkO
+ 854412..855077 COG0778C

Operon evidence: Northern blotting
Reference: BSORF

Promoters

No Data

Terminator

Terminator sequence Absolute position Position from stop codon Free energy [kcal/mol] Downstream of
AAGAAAGCTGCTCGCATAGCGAGCAGCTCTTTTTTATGCCTGAT
     >>>>>>>>>>   <<<<<<<<<<
855086..855108
9..31
-20.8
yfkO
